# SLC6A12+GAD1
Organism: Homo sapiens

Receptors in cell-cell communication lists:
- GABBR1 (Gamma-aminobutyric acid type B receptor subunit 1): listed by CellChatDB v2; GABA-B signalling; non-protein signaling; PMID 32871173, 30541966
- GABBR2 (Gamma-aminobutyric acid type B receptor subunit 2): listed by CellChatDB v2; GABA-B signalling; non-protein signaling; PMID 32871173, 30541966
- GABRA1+GABRB2: listed by CellChatDB v2; GABA-A signalling; non-protein signaling; PMID 34417930, 23038269
- GABRA1+GABRB2+GABRD: listed by CellChatDB v2; GABA-A signalling; non-protein signaling; PMID 34417930, 23038269
- GABRA1+GABRB2+GABRG2: listed by CellChatDB v2; GABA-A signalling; non-protein signaling; PMID 34417930, 23038269
- GABRA1+GABRB3: listed by CellChatDB v2; GABA-A signalling; non-protein signaling; PMID 34417930, 23038269
- GABRA1+GABRB3+GABRG2: listed by CellChatDB v2; GABA-A signalling; non-protein signaling; PMID 34417930, 23038269
- GABRA2+GABRB3+GABRG2: listed by CellChatDB v2; GABA-A signalling; non-protein signaling; PMID 34417930, 23038269
- GABRA3+GABRB3+GABRE: listed by CellChatDB v2; GABA-A signalling; non-protein signaling; PMID 34417930, 23038269
- GABRA3+GABRB3+GABRG2: listed by CellChatDB v2; GABA-A signalling; non-protein signaling; PMID 34417930, 23038269
- GABRA3+GABRB3+GABRQ: listed by CellChatDB v2; GABA-A signalling; non-protein signaling; PMID 34417930, 23038269
- GABRA4+GABRB2+GABRD: listed by CellChatDB v2; GABA-A signalling; non-protein signaling; PMID 34417930, 23038269
- GABRA4+GABRB3+GABRD: listed by CellChatDB v2; GABA-A signalling; non-protein signaling; PMID 34417930, 23038269
- GABRA4+GABRB3+GABRG2: listed by CellChatDB v2; GABA-A signalling; non-protein signaling; PMID 34417930, 23038269
- GABRA5+GABRB3+GABRG2: listed by CellChatDB v2; GABA-A signalling; non-protein signaling; PMID 34417930, 23038269
- GABRA6+GABRB3+GABRD: listed by CellChatDB v2; GABA-A signalling; non-protein signaling; PMID 34417930, 23038269
- GABRA6+GABRB3+GABRG2: listed by CellChatDB v2; GABA-A signalling; non-protein signaling; PMID 34417930, 23038269